Organism: Francisella tularensis subsp. tularensis (strain WY96-3418)

Sub-pathway: isopentenyl diphosphate from 1-deoxy-D-xylulose 5-phosphate
Step 1 of 6: 1-deoxy-D-xylulose 5-phosphate reductoisomerase, gene dxr (FTW_0352), UniProt A4IWJ1, EC 1.1.1.267
  1-deoxy-D-xylulose 5-phosphate + NADPH + H(+) => 2-C-methyl-D-erythritol 4-phosphate + NADP(+) [RHEA:13717]
  Cofactors: Mg(2+), Mn(2+)
  Function: Catalyzes the NADPH-dependent rearrangement and reduction of 1-deoxy-D-xylulose-5-phosphate (DXP) to 2-C-methyl-D-erythritol 4-phosphate (MEP).
  Evidence for the pathway: by sequence model
Step 3 of 6: 4-diphosphocytidyl-2-C-methyl-D-erythritol kinase, gene ispE (FTW_1830), UniProt A4IZZ4, EC 2.7.1.148
  4-CDP-2-C-methyl-D-erythritol + ATP = 4-CDP-2-C-methyl-D-erythritol 2-phosphate + ADP + H(+) [RHEA:18437]
  Function: Catalyzes the phosphorylation of the position 2 hydroxy group of 4-diphosphocytidyl-2C-methyl-D-erythritol.
  Evidence for the pathway: by sequence model
Step 4 of 6: 2-C-methyl-D-erythritol 2,4-cyclodiphosphate synthase, gene ispF (FTW_1161), UniProt A4IYG6, EC 4.6.1.12
  4-CDP-2-C-methyl-D-erythritol 2-phosphate = 2-C-methyl-D-erythritol 2,4-cyclic diphosphate + CMP [RHEA:23864]
  Cofactors: a divalent metal cation
  Evidence for the pathway: by sequence model
Step 6 of 6: 4-hydroxy-3-methylbut-2-enyl diphosphate reductase, gene ispH (FTW_1353), UniProt A4IYW2, EC 1.17.7.4
  isopentenyl diphosphate + 2 oxidized [2Fe-2S]-[ferredoxin] + H2O = (2E)-4-hydroxy-3-methylbut-2-enyl diphosphate + 2 reduced [2Fe-2S]-[ferredoxin] + 2 H(+) [RHEA:24488]
  dimethylallyl diphosphate + 2 oxidized [2Fe-2S]-[ferredoxin] + H2O = (2E)-4-hydroxy-3-methylbut-2-enyl diphosphate + 2 reduced [2Fe-2S]-[ferredoxin] + 2 H(+) [RHEA:24825]
  Cofactors: [4Fe-4S] cluster
  Function: Catalyzes the conversion of 1-hydroxy-2-methyl-2-(E)-butenyl 4-diphosphate (HMBPP) into a mixture of isopentenyl diphosphate (IPP) and dimethylallyl diphosphate (DMAPP). Acts in the terminal step of the DOXP/MEP pathway for isoprenoid precursor biosynthesis.
  Evidence for the pathway: by sequence model

Pathway: isopentenyl diphosphate biosynthesis via DXP pathway (isoprenoid biosynthesis) in Francisella tularensis subsp. tularensis (strain WY96-3418).
